# PK1-R
Organism: Drosophila melanogaster
Protein name: Pyrokinin-1 receptor

Ligands in cell-cell communication lists:
- Capa (Cardio acceleratory peptide 2b): listed by FlyPhoneDB, FlyPhoneDB2; other; high rank; annotation